Text mining of the figure suggests these Homo sapiens genes: DHODH, IDH2, GLS, MTHFD2, SHMT2, MTHFD1
Text mining of the figure suggests these Mus musculus genes: Dhodh, Hk, Idh2, Cpt2, Gls, Mthfd2, Shmt2, thf, Mthfd1

Caption: Schematic showing representative mitochondrial therapeutic targets and their proposed inhibitors. The mitochondrial ETC, as the central system of mitochondrial energy production and OXPHOS, has been the most frequently used mitochondrial target. Multiple mitochondrial ETC inhibitors, including metformin and IACS-010759, are being investigated for cancer treatment. In addition, inhibitors targeting different steps of the mitochondrial TCA cycle have shown promise in phase I and II clinical trials. Several other TCA cycle-coupled biomacromolecule synthesis pathways, such as the nucleotide synthesis pathway and the one-carbon (1C) metabolic pathway, are also potential therapeutic targets for reversing drug resistance
Paper: Mitochondrial adaptation in cancer drug resistance: prevalence, mechanisms, and management. Ping Jin, et al. J Hematol Oncol. 2022;15:97. PMC9290242, F3
Pathway figure: Mitochondrial adaptation in cancer drug resistance: prevalence, mechanisms, and management
